MNXR133386: tyrosinase

Reaction: L-Adrenalinequinone (MNXM164861) + H2O2 (MNXM732620) = (R)-adrenaline (MNXM31772) + O2 (MNXM735438)
Not balanced or not checked.
EC numbers: 1.14.18.1 (tyrosinase)

The same reaction in each source database:
- SABIO-RK 7342: O2 + L-Adrenaline = H2O2 + L-Adrenalinequinone
